Hierarchy: ICD-11 International Classification of Diseases (part 15 of 21)
KEGG BRITE hierarchy br08411

21 Symptoms, signs or clinical findings, not elsewhere classified:
    MF8Y Other specified clinical findings in specimens from the urinary system
    MF8Z Clinical findings in specimens from the urinary system, unspecified
  Clinical findings on examination of urine, without diagnosis
    MF90 Acetonuria
    MF91 Bilirubinuria
    MF92 Chyluria
    MF93 Glycosuria
    MF94 Haemoglobinuria
    MF95 Myoglobinuria
    MF96 Proteinuria
      MF96.0 Orthostatic proteinuria
      MF96.1 Bence Jones proteinuria
      MF96.Y Other specified proteinuria
      MF96.Z Proteinuria, unspecified
    MF97 Pyuria
    MF98 Abnormal levels of serum electrolytes in the urine
      MF98.0 Hypercalciuria
      MF98.1 Hyperkaluria
      MF98.2 Hypermagnesuria
      MF98.3 Hypocalciuria
      MF98.4 Hypokaluria
      MF98.5 Hypomagnesuria
      MF98.6 Hypophosphaturia
      MF98.Y Other specified abnormal levels of serum electrolytes in the urine
      MF98.Z Abnormal levels of serum electrolytes in the urine, unspecified
    MF99 Elevated urine levels of drugs, medicaments or biological substances
    MF9A Abnormal urine levels of substances chiefly nonmedicinal as to source
    MF9B Abnormal findings on microbiological examination of urine
    MF9C Abnormal findings on cytological and histological examination of urine
    MF9Y Other specified clinical findings on examination of urine, without diagnosis
  MG00 Clinical findings on diagnostic imaging of breast
  MG01 Clinical findings on diagnostic imaging of urinary organs
  MG02 Results of kidney function studies
  MG0Y Other specified symptoms, signs or clinical findings of the genitourinary system
General symptoms, signs or clinical findings
  General symptoms
    MG20 Cachexia
      MG20.0 Malignant cachexia
      MG20.Z Cachexia, unspecified
    MG21 Chills
    MG22 Fatigue
    MG23 Fear of death or dying
    MG24 Fear of disease
      MG24.0 Fear of cancer
        MG24.00 Fear of cancer of digestive system
        MG24.01 Fear of breast cancer female
        MG24.02 Fear of genital cancer male
        MG24.0Y Other specified fear of cancer
        MG24.0Z Fear of cancer, unspecified
      MG24.1 Fear of human immunodeficiency virus
      MG24.2 Fear of haematological disease
      MG24.3 Fear of digestive disease
      MG24.4 Fear of eye disease
      MG24.5 Fear of heart disease
      MG24.6 Fear of hypertension
      MG24.7 Fear of cardiovascular disease
      MG24.8 Fear of musculoskeletal disease
      MG24.9 Fear of neurological disease
      MG24.A Fear of respiratory disease
      MG24.B Fear of endocrine, metabolic or nutritional disease
      MG24.C Fear of urinary disease
      MG24.D Fear of complications of pregnancy
      MG24.E Fear of sexually transmitted disease female
      MG24.F Fear of female genital or breast disease
      MG24.G Fear of sexually transmitted disease male
      MG24.H Fear of genital disease male
      MG24.J Fear of mental disorder
      MG24.Y Fear of other specified disease
      MG24.Z Fear of disease, unspecified
    MG25 Feeling ill
    MG26 Fever of other or unknown origin
    MG27 Haemorrhage, not elsewhere classified
    MG28 Hypothermia, not associated with low environmental temperature
    MG29 Oedema
      MG29.0 Localised oedema
        MG29.00 Ankle oedema
        MG29.01 Oedema of legs
        MG29.02 Pitting of lip
        MG29.0Y Other specified localised oedema
      MG29.1 Generalised oedema
        MG29.10 Oedema due to increased capillary pressure
        MG29.1Y Other specified generalised oedema
      MG29.2 Infectious oedema
      MG29.3 Pitting oedema
      MG29.Z Oedema, unspecified
    MG2A Ageing associated decline in intrinsic capacity
    Pain
      MG30 Chronic pain
        MG30.0 Chronic primary pain
          MG30.00 Chronic primary visceral pain
          MG30.01 Chronic widespread pain
          MG30.02 Chronic primary musculoskeletal pain
          MG30.03 Chronic primary headache or orofacial pain
          MG30.04 Complex regional pain syndrome
          MG30.0Y Other specified chronic primary pain
          MG30.0Z Chronic primary pain, unspecified
        MG30.1 Chronic cancer related pain
          MG30.10 Chronic cancer pain
          MG30.11 Chronic post cancer treatment pain
          MG30.1Y Other specified chronic cancer related pain
          MG30.1Z Chronic cancer related pain, unspecified
        MG30.2 Chronic postsurgical or post traumatic pain
          MG30.20 Chronic post traumatic pain
          MG30.21 Chronic postsurgical pain
          MG30.2Y Other specified chronic postsurgical or post traumatic pain
          MG30.2Z Chronic postsurgical or post traumatic pain, unspecified
        MG30.3 Chronic secondary musculoskeletal pain
          MG30.30 Chronic secondary musculoskeletal pain from persistent inflammation
          MG30.31 Chronic secondary musculoskeletal pain associated with structural changes
          MG30.32 Chronic secondary musculoskeletal pain due to disease of the nervous system
          MG30.3Y Other specified chronic secondary musculoskeletal pain
          MG30.3Z Chronic secondary musculoskeletal pain, unspecified
        MG30.4 Chronic secondary visceral pain
          MG30.40 Chronic visceral pain from mechanical factors
          MG30.41 Chronic visceral pain from vascular mechanisms
          MG30.42 Chronic visceral pain from persistent inflammation
          MG30.4Y Other specified chronic secondary visceral pain
          MG30.4Z Chronic secondary visceral pain, unspecified
        MG30.5 Chronic neuropathic pain
          MG30.50 Chronic central neuropathic pain
          MG30.51 Chronic peripheral neuropathic pain
          MG30.5Y Other specified chronic neuropathic pain
          MG30.5Z Chronic neuropathic pain, unspecified
        MG30.6 Chronic secondary headache or orofacial pain
          MG30.61 Chronic dental pain
          MG30.62 Chronic neuropathic orofacial pain
          MG30.63 Headache or orofacial pain associated with chronic secondary temporomandibular disorders
          MG30.64 Chronic headache or orofacial pain associated with disorders of homoeostasis or their nonpharmacological treatment
          MG30.65 Chronic headache or orofacial pain associated with cranial or cervical vascular disorder
          MG30.66 Chronic headache or orofacial pain associated with non-vascular intracranial disorder
          MG30.67 Chronic headache associated with a substance or its withdrawal
          MG30.6Y Other specified chronic secondary headache or orofacial pain
          MG30.6Z Chronic secondary headache or orofacial pain, unspecified
        MG30.Y Other specified chronic pain
        MG30.Z Chronic pain, unspecified
      MG31 Acute pain
        MG31.0 Acute pain in the face, not elsewhere classified
        MG31.1 Acute headache, not elsewhere classified
        MG31.2 Acute postoperative pain, not elsewhere classified
        MG31.Y Other specified acute pain
        MG31.Z Acute pain, unspecified
      MG3Z Pain, unspecified
    MG40 Shock
      MG40.0 Cardiogenic shock
      MG40.1 Hypovolaemic shock
      MG40.Y Other specified shock
      MG40.Z Shock, unspecified
    MG41 Sleep disturbance, not elsewhere classified
    MG42 Somnolence, not elsewhere classified
    MG43 Symptoms or signs concerning food or fluid intake
      MG43.0 Polydipsia
      MG43.1 Overeating
      MG43.2 Abulia
      MG43.3 Feeding difficulties
        MG43.30 Feeding problem of infant
        MG43.31 Feeding problem of child
        MG43.32 Feeding problem of adult
        MG43.3Z Feeding difficulties, unspecified
      MG43.4 Insufficient intake of food or water
        MG43.40 Refusal of food, not elsewhere classified
        MG43.41 Refusal of fluid, not elsewhere classified
        MG43.4Y Other specified insufficient intake of food or water
        MG43.4Z Insufficient intake of food or water, unspecified
      MG43.5 Excessive weight loss
      MG43.6 Excessive weight gain
      MG43.7 Anorexia
      MG43.8 Decreased appetite
      MG43.9 Increased appetite
      MG43.Y Other specified symptoms or signs concerning food or fluid intake
    MG44 Symptoms peculiar to infancy
      MG44.0 Excessive crying of infant
      MG44.1 Lack of expected normal physiological development
        MG44.10 Delayed milestone
        MG44.11 Failure to thrive in infant or child
        MG44.12 Short stature of child
        MG44.13 Constitutional delay of growth and puberty
        MG44.14 Familial short stature
        MG44.1Y Other specified lack of expected normal physiological development
        MG44.1Z Lack of expected normal physiological development, unspecified
      MG44.Y Other specified symptoms peculiar to infancy
      MG44.Z Symptoms peculiar to infancy, unspecified
    MG45 Syncope or collapse
      MG45.0 Cardiac syncope
      MG45.Y Other specified syncope or collapse
      MG45.Z Syncope or collapse, unspecified
    MG46 Systemic inflammatory response syndrome of noninfectious origin
    MG47 Toxicosis not further specified
    MG48 Unknown or unspecified causes of morbidity
    MG49 Hangover
    MG4A Multi organ failure
    MG4Y Other specified general symptoms
  Finding of microorganism resistant to antimicrobial drugs
    MG50 Finding of gram negative bacteria resistant to antimicrobial drugs
      MG50.0 Antibiotic resistant Acinetobacter baumannii
        MG50.00 Tetracycline resistant Acinetobacter baumannii
        MG50.01 Aminoglycoside resistant Acinetobacter baumannii
        MG50.02 Carbapenem resistant Acinetobacter baumannii
        MG50.03 Polymyxin resistant Acinetobacter baumannii
        MG50.0Y Acinetobacter resistant to other antibiotic
        MG50.0Z Acinetobacter resistant to unspecified antibiotic
      MG50.1 Antibiotic resistant Campylobacter
        MG50.10 Fluoroquinolone resistant Campylobacter
        MG50.1Y Other specified antibiotic resistant Campylobacter
        MG50.1Z Campylobacter resistant to unspecified antibiotic
      MG50.2 Antibiotic resistant Escherichia coli
        MG50.20 Sulfonamide or trimethoprim resistant Escherichia coli
        MG50.21 Fluoroquinolone resistant Escherichia coli
        MG50.22 Third generation cephalosporin resistant Escherichia coli
        MG50.23 Fourth-generation cephalosporins resistant Escherichia coli
        MG50.24 Carbapenem resistant Escherichia coli
        MG50.25 Polymyxin resistant Escherichia coli
        MG50.26 Penicillin resistant Escherichia coli
        MG50.27 Extended spectrum beta-lactamase producing Escherichia coli
        MG50.2Y Escherichia coli resistant to other antibiotic
        MG50.2Z Escherichia coli resistant to unspecified antibiotic
      MG50.3 Antibiotic resistant Haemophilus influenzae
        MG50.30 Ampicillin resistant Haemophilus influenzae
        MG50.3Y Other specified antibiotic resistant Haemophilus influenzae
        MG50.3Z Antibiotic resistant Haemophilus influenzae, unspecified
      MG50.4 Antibiotic resistant Helicobacter pylori
        MG50.40 Clarithromycin resistant Helicobacter pylori
        MG50.4Y Other specified antibiotic resistant Helicobacter pylori
        MG50.4Z Antibiotic resistant Helicobacter pylori, unspecified
      MG50.5 Antibiotic resistant Klebsiella pneumoniae
        MG50.50 Sulfonamide or trimethoprim resistant Klebsiella pneumoniae
        MG50.51 Fluoroquinolone resistant Klebsiella pneumoniae
        MG50.52 Third-generation cephalosporin resistant Klebsiella pneumoniae
        MG50.53 Fourth-generation cephalosporin resistant Klebsiella pneumoniae
        MG50.54 Carbapenem resistant Klebsiella pneumoniae
        MG50.55 Polymyxin resistant Klebsiella pneumoniae
        MG50.56 Extended-spectrum beta-lactamase producing Klebsiella pneumoniae
        MG50.5Y Klebsiella pneumoniae resistant to other antibiotic
        MG50.5Z Klebsiella pneumoniae resistant to unspecified antibiotic
      MG50.6 Antibiotic resistant Neisseria gonorrhoeae
        MG50.60 Third generation cephalosporin resistant Neisseria gonorrhoeae
        MG50.61 Macrolide resistant Neisseria gonorrhoeae
        MG50.62 Aminocyclitol resistant Neisseria gonorrhoeae
        MG50.63 Fluoroquinolone resistant Neisseria gonorrhoeae
        MG50.64 Aminoglycoside resistant Neisseria gonorrhoeae
        MG50.6Y Neisseria gonorrhoeae resistant to other antibiotic
        MG50.6Z Neisseria gonorrhoeae resistant to unspecified antibiotic
      MG50.7 Antibiotic resistant Neisseria meningitidis
        MG50.70 Penicillin resistant Neisseria meningitidis
        MG50.7Y Other specified antibiotic resistant Neisseria meningitidis
        MG50.7Z Antibiotic resistant Neisseria meningitidis, unspecified
      MG50.8 Antibiotic resistant Pseudomonas aeruginosa
        MG50.80 Carbapenem-resistant Pseudomonas aeruginosa
        MG50.81 Polymyxin-resistant Pseudomonas aeruginosa
        MG50.8Y Pseudomonas aeruginosa resistant to other antibiotic
        MG50.8Z Pseudomonas aeruginosa resistant to unspecified antibiotic
      MG50.9 Antibiotic resistant Salmonella
        MG50.90 Fluoroquinolone resistant Salmonella
        MG50.91 Third generation cephalosporin resistant Salmonella
        MG50.92 Carbapenem resistant Salmonella
        MG50.9Y Salmonella resistant to other antibiotic
        MG50.9Z Salmonella resistant to unspecified antibiotic
      MG50.A Antibiotic resistant Shigella
        MG50.A0 Carbapenem resistant Shigella
        MG50.A1 Fluoroquinolone resistant Shigella
        MG50.A2 Third-generation cephalosporins resistant Shigella
        MG50.A3 Macrolides resistant Shigella
        MG50.AY Shigella resistant to other antibiotic
        MG50.AZ Shigella resistant to unspecified antibiotic
      MG50.B Antibiotic resistant Vibrio
        MG50.B0 Fluoroquinolone resistant Vibrio
        MG50.BY Vibrio resistant to other antibiotic
        MG50.BZ Vibrio resistant to unspecified antibiotic
      MG50.C Other antibiotic resistant Enterobacterales
        MG50.C0 Other carbapenem resistant Enterobacterales
        MG50.C1 Other third-generation cephalosporin resistant Enterobacterales
        MG50.CY Other specified other antibiotic resistant Enterobacterales
        MG50.CZ Other antibiotic resistant Enterobacterales, unspecified
      MG50.Y Other specified finding of gram negative bacteria resistant to antimicrobial drugs
      MG50.Z Finding of gram negative bacteria resistant to antimicrobial drugs, unspecified
    MG51 Finding of gram positive bacteria resistant to antimicrobial drugs
      MG51.0 Antibiotic resistant Staphylococcus aureus
        MG51.00 Methicillin resistant Staphylococcus aureus
        MG51.01 Vancomycin resistant Staphylococcus aureus
        MG51.02 Penicillinase-stable beta lactams resistant Staphylococcus aureus other than Methicillin resistant Staphylococcus aureus
        MG51.0Y Other specified antibiotic resistant Staphylococcus aureus
        MG51.0Z Antibiotic resistant Staphylococcus aureus, unspecified
      MG51.1 Antibiotic resistant Streptococcus pneumoniae
        MG51.10 Penicillin resistant Streptococcus pneumoniae
        MG51.11 Sulfonamide and trimethoprim resistant Streptococcus pneumoniae
        MG51.12 Third-generation cephalosporins resistant Streptococcus pneumoniae
        MG51.1Y Streptococcus pneumoniae resistant to other antibiotic
        MG51.1Z Streptococcus pneumoniae resistant to unspecified antibiotic
      MG51.2 Antibiotic resistant Enterococcus
        MG51.20 Vancomycin resistant Enterococcus
        MG51.2Y Enterococcus resistant to other antibiotic
        MG51.2Z Enterococcus resistant to unspecified antibiotic
      MG51.Y Other specified finding of gram positive bacteria resistant to antimicrobial drugs
      MG51.Z Finding of gram positive bacteria resistant to antimicrobial drugs, unspecified
    MG52 Finding of bacteria, neither gram negative nor positive, resistant to antimicrobial drugs
      MG52.0 Antibiotic resistant Mycobacterium
        MG52.00 Multi-drug resistant Mycobacterium tuberculosis
        MG52.01 Antibiotic resistant non-tuberculous Mycobacterium
        MG52.02 Extensively drug-resistant mycobacterium tuberculosis
        MG52.0Y Other specified antibiotic resistant Mycobacterium
        MG52.0Z Antibiotic resistant Mycobacterium, unspecified
      MG52.Y Other specified finding of bacteria, neither gram negative nor positive, resistant to antimicrobial drugs
      MG52.Z Finding of bacteria, neither gram negative nor positive, resistant to antimicrobial drugs, unspecified
    MG53 Finding of virus resistant to antimicrobial drugs
      MG53.0 Antiretroviral therapy resistant Human immunodeficiency virus
      MG53.Y Other specified finding of virus resistant to antimicrobial drugs
      MG53.Z Finding of virus resistant to antimicrobial drugs, unspecified
    MG54 Finding of fungus resistant to antimicrobial drugs
    MG55 Finding of parasite resistant to antimicrobial drugs
      MG55.0 Artemisinin resistant Plasmodium falciparum
      MG55.Y Other specified finding of parasite resistant to antimicrobial drugs
      MG55.Z Finding of parasite resistant to antimicrobial drugs, unspecified
    MG56 Finding of microorganism resistant to other multiple antimicrobial drugs
    MG5Y Finding of other microorganism resistant to antimicrobial drugs
    MG5Z Finding of microorganism resistant to antimicrobial drugs, unspecified
  Clinical findings in specimens from other specified organs, systems or tissues
    MG60 Abnormal level of enzymes in specimens from other organs, systems or tissues
    MG61 Abnormal level of hormones in specimens from other organs, systems or tissues
    MG62 Abnormal level of drugs, medicaments and biological substances in specimens from other organs, systems or tissues
    MG63 Abnormal level of substances chiefly nonmedicinal as to source in specimens from other organs, systems or tissues
    MG64 Abnormal immunological findings in specimens from other organs, systems or tissues
    MG65 Abnormal microbiological findings in specimens from other organs, systems or tissues
    MG66 Abnormal cytological findings in specimens from other organs, systems or tissues
    MG67 Abnormal histological findings in specimens from other organs, systems or tissues
    MG6Y Other specified clinical findings in specimens from other specified organs, systems or tissues
  Abnormal results, not elsewhere classified
    MG70 Abnormal diagnostic imaging results not elsewhere classified
    MG71 Abnormal laboratory results, not elsewhere classified
      MG71.0 Abnormal findings on neonatal screening
      MG71.Y Other specified abnormal laboratory results, not elsewhere classified
      MG71.Z Abnormal laboratory results, not elsewhere classified, unspecified
    MG72 Abnormal results of function studies of other organs and systems
    MG7Y Other specified abnormal results, not elsewhere classified
    MG7Z Abnormal results, not elsewhere classified, unspecified
Ill-defined or unknown causes of mortality
  MH10 Brain death
  MH11 Sudden infant death syndrome
    MH11.0 Sudden infant death syndrome with mention of autopsy
    MH11.1 Sudden infant death syndrome without autopsy
    MH11.Z Sudden infant death syndrome, unspecified
  MH12 Other sudden death, cause unknown
    MH12.0 Instantaneous death
    MH12.1 Death occurring less than 24 hours from onset of symptoms, not otherwise explained
    MH12.Y Other specified sudden death, cause unknown
  MH13 Unattended death
  MH14 Other ill-defined or unspecified causes of mortality
  MH15 Sudden unexpected death in epilepsy
MH2Y Other specified symptoms, signs or clinical findings, not elsewhere classified

22 Injury, poisoning or certain other consequences of external causes:
Injuries to the head
  NA00 Superficial injury of head
    NA00.0 Superficial injury of scalp
      NA00.00 Abrasion of scalp
      NA00.01 Contusion of scalp
      NA00.02 Superficial foreign body in scalp
      NA00.0Y Other specified superficial injury of scalp
      NA00.0Z Superficial injury of scalp, type unspecified
    NA00.1 Superficial injury of eyelid or periocular area
      NA00.10 Abrasion of eyelid or periocular area
      NA00.11 Contusion of eyelid or periocular area
      NA00.1Y Other specified superficial injury of eyelid or periocular area
      NA00.1Z Superficial injury of eyelid or periocular area, unspecified
    NA00.2 Superficial injury of ear
    NA00.3 Superficial injury of nose
    NA00.4 Superficial injury of lip or oral cavity
    NA00.5 Multiple superficial injuries of head
    NA00.6 Abrasion of other or unspecified sites of head
    NA00.7 Contusion of other or unspecified sites of head
    NA00.Y Superficial injury of other specified part of head
    NA00.Z Superficial injury of unspecified part of head
  NA01 Open wound of head
    NA01.2 Laceration without foreign body of head
    NA01.3 Laceration with foreign body of head
    NA01.4 Puncture wound without foreign body of head
    NA01.5 Puncture wound with foreign body of head
    NA01.6 Open bite of head
    NA01.7 Multiple open wounds of head
    NA01.Y Other specified open wound of head
    NA01.Z Open wound of head, unspecified
  NA02 Fracture of skull or facial bones
    NA02.0 Fracture of vault of skull
      NA02.00 Fracture of squama of frontal bone of skull
      NA02.01 Fracture of parietal bone of skull
      NA02.02 Fracture of squama of temporal bone of skull
      NA02.03 Fracture of squama of occipital bone of skull
      NA02.0Z Fracture of vault of skull, unspecified
    NA02.1 Fracture of base of skull
      NA02.10 Fracture of anterior fossa of base of skull
      NA02.11 Fracture of middle fossa of base of skull
      NA02.12 Fracture of posterior fossa of base of skull
      NA02.13 Fracture of sinus of ethmoid bone of skull
      NA02.14 Fracture of frontal sinus of skull
      NA02.15 Fracture of sphenoid bone of skull
      NA02.16 Fracture of occipital condyle of skull, type I
      NA02.17 Fracture of occipital condyle of skull, type II
      NA02.18 Fracture of occipital condyle of skull, type III
      NA02.19 Fracture of other part of occipital bone of skull
      NA02.1A Other fractures of base of skull
      NA02.1Z Fracture of base of skull, unspecified
    NA02.2 Orbital fracture
      NA02.20 Fracture of orbital roof
      NA02.21 Fracture of orbital floor
      NA02.2Y Other specified orbital fracture
      NA02.2Z Orbital fracture, unspecified
    NA02.3 Fracture of nasal bones
    NA02.4 Fracture of maxilla
      NA02.40 Le Fort fracture type I
      NA02.41 Le Fort fracture type II
      NA02.42 Le Fort fracture type III
      NA02.4Y Other specified fracture of maxilla
      NA02.4Z Fracture of maxilla, unspecified
    NA02.5 Fracture of zygoma
    NA02.7 Fracture of mandible
      NA02.70 Fracture of condylar process of mandible
      NA02.71 Fracture of subcondylar process of mandible
      NA02.72 Fracture of coronoid process of mandible
      NA02.73 Fracture of ramus of mandible
      NA02.74 Fracture of angle of mandible
      NA02.75 Fracture of alveolar margin of mandible
      NA02.76 Fracture of symphysis of mandible
      NA02.7Y Other specified fracture of mandible
      NA02.7Z Fracture of mandible, unspecified
    NA02.8 Multiple fractures involving skull or facial bones
    NA02.Y Fracture of other specified skull or facial bones
    NA02.Z Fracture of skull or facial bones, part unspecified
  NA03 Dislocation or strain or sprain of joints or ligaments of head
    NA03.0 Dislocation of jaw
    NA03.1 Dislocation of septal cartilage of nose
    NA03.3 Strain or sprain of jaw
    NA03.Y Dislocation or sprain of other specified joints or ligaments of head
    NA03.Z Dislocation or strain or sprain of joints or ligaments of head, unspecified
  NA04 Injury of cranial nerves
    NA04.0 Injury of olfactory nerve
    NA04.1 Injury of optic nerve or pathways
      NA04.10 Injury of optic nerve, unilateral
      NA04.11 Injury of optic nerve, bilateral
      NA04.12 Injury of optic chiasm
      NA04.13 Injury of optic tract or pathways, unilateral
      NA04.14 Injury of optic tract or pathways, bilateral
      NA04.15 Injury of visual cortex, unilateral
      NA04.16 Injury of visual cortex, bilateral
      NA04.1Y Other specified injury of optic nerve or pathways
      NA04.1Z Injury of optic nerve or pathways, unspecified
    NA04.2 Injury of oculomotor nerve
    NA04.3 Injury of trochlear nerve
    NA04.4 Injury of trigeminal nerve
    NA04.5 Injury of abducent nerve
    NA04.6 Injury of facial nerve
    NA04.7 Injury of acoustic nerve
    NA04.8 Injury of glossopharyngeal nerve
    NA04.9 Injury of vagus nerve
    NA04.A Injury of accessory nerve
    NA04.B Injury of hypoglossal nerve
    NA04.Z Injury of cranial nerves, unspecified
  NA05 Injury of blood vessels of head
    NA05.0 Injury of intracranial vessels of head
    NA05.1 Injury of extracranial vessels of head
    NA05.Z Injury of blood vessels of head, unspecified
  NA06 Injury of eye or orbit
    NA06.0 Eyelid trauma
      NA06.00 Eyelid avulsion
      NA06.01 Haematoma of eyelid
      NA06.02 Oedema of eyelid
      NA06.03 Retained foreign body in eyelid
      NA06.04 Open wound of eyelid or periocular area
      NA06.0Y Other specified eyelid trauma
      NA06.0Z Eyelid trauma, unspecified
    NA06.1 Penetrating wound of orbit with or without foreign body
    NA06.2 Retained foreign body following penetrating wound of orbit
    NA06.3 Traumatic orbital haemorrhage
    NA06.4 Injury of conjunctiva or corneal abrasion without mention of foreign body
    NA06.5 Trauma to the iris sphincter
    NA06.6 Traumatic injuries of the retina
      NA06.60 Traumatic macular hole
      NA06.61 Choroidal rupture
      NA06.62 Commotio retinae
      NA06.63 Optic nerve avulsion
      NA06.6Y Other specified traumatic injuries of the retina
      NA06.6Z Traumatic injuries of the retina, unspecified
    NA06.7 Traumatic retinal haemorrhage
    NA06.8 Traumatic injury to eyeball
      NA06.80 Retained intraocular magnetic foreign body, unilateral
      NA06.81 Retained intraocular nonmagnetic foreign body, unilateral
      NA06.82 Closed eyeball trauma, unilateral
      NA06.83 Closed eyeball trauma, bilateral
      NA06.84 Penetrating wound of eyeball without foreign body, unilateral
      NA06.85 Avulsion of eye, unilateral
      NA06.86 Avulsion of eye, bilateral
      NA06.87 Ocular laceration or rupture with prolapse or loss of intraocular tissue, unilateral
      NA06.88 Ocular laceration or rupture with prolapse or loss of intraocular tissue, bilateral
      NA06.89 Penetrating injury of eyeball, bilateral
      NA06.8A Perforating injury of eyeball, bilateral
      NA06.8B Retained intraocular magnetic foreign body, bilateral
      NA06.8C Retained intraocular nonmagnetic foreign body, bilateral
      NA06.8D Ocular laceration without prolapse or loss of intraocular tissue, unilateral
      NA06.8E Ocular laceration without prolapse or loss of intraocular tissue, bilateral
      NA06.8Y Other specified traumatic injury to eyeball
      NA06.8Z Traumatic injury to eyeball, unspecified
    NA06.9 Contusion of eyeball or orbital tissues
    NA06.A Injury of lens
    NA06.Y Other specified injury of eye or orbit
    NA06.Z Injury of eye or orbit, unspecified
  NA07 Intracranial injury
    NA07.0 Concussion
      NA07.00 Concussion with incomplete loss of consciousness with amnesia
      NA07.01 Concussion with incomplete loss of consciousness without amnesia
      NA07.02 Concussion with loss of consciousness, short duration of less than 30 minutes
      NA07.03 Concussion with loss of consciousness, short duration of 30 minutes to less than one hour
      NA07.04 Concussion with loss of consciousness, short duration of one hour to less than 6 hours
      NA07.05 Concussion with loss of consciousness, intermediate duration of 6 hours to less than 24 hours
      NA07.06 Concussion with loss of consciousness, persisting longer than 24 hours or until discharge or latest assessment
      NA07.07 Concussion with loss of consciousness, persisting until death
      NA07.08 Concussion with loss of consciousness, duration unspecified or unknown due to effects of therapy
      NA07.09 Concussion with loss of consciousness, duration unspecified or unknown due to lack of information
      NA07.0Y Other specified concussion
      NA07.0Z Concussion, unspecified
    NA07.1 Traumatic intracerebral haemorrhage
    NA07.2 Traumatic cerebral oedema
      NA07.20 Diffuse traumatic cerebral oedema
      NA07.21 Focal traumatic cerebral oedema
      NA07.2Y Other specified traumatic cerebral oedema
      NA07.2Z Traumatic cerebral oedema, unspecified
    NA07.3 Diffuse brain injury
      NA07.30 Diffuse injury of cerebrum
      NA07.31 Diffuse injury of cerebellum
      NA07.32 Diffuse injury of brainstem
      NA07.33 Diffuse injury of multiple parts of brain
      NA07.3Y Other specified diffuse brain injury
      NA07.3Z Unspecified diffuse traumatic brain injury
    NA07.4 Focal brain injury
      NA07.40 Focal non-haemorrhagic contusion of cerebrum
      NA07.41 Focal haemorrhagic contusion of cerebrum
      NA07.42 Focal laceration of cerebrum
      NA07.43 Multiple focal injuries of cerebrum
      NA07.44 Focal non-haemorrhagic contusion of cerebellum
      NA07.45 Focal haematoma or haemorrhage of cerebellum
      NA07.46 Focal laceration of cerebellum
      NA07.47 Multiple focal injuries of cerebellum
      NA07.48 Focal non-haemorrhagic contusion of brainstem
      NA07.49 Focal haematoma or haemorrhage of brainstem
      NA07.4A Contusion of temporal lobe
      NA07.4B Focal laceration of brainstem
      NA07.4C Focal brain contusion
      NA07.4D Focal brain laceration
      NA07.4E Contusion of parietal lobe
      NA07.4F Contusion of occipital lobe
      NA07.4Z Unspecified focal traumatic brain injury
    NA07.5 Traumatic epidural haemorrhage
    NA07.6 Traumatic subdural haemorrhage
      NA07.60 Acute traumatic subdural haemorrhage
      NA07.61 Chronic traumatic subdural haemorrhage
      NA07.6Z Traumatic subdural haemorrhage, unspecified whether acute or chronic
    NA07.7 Traumatic subarachnoid haemorrhage
    NA07.8 Traumatic haemorrhage in brain tissue
      NA07.80 Traumatic haemorrhage in cerebrum white matter
      NA07.81 Traumatic haemorrhage in thalamus or basal ganglia
      NA07.82 Traumatic haemorrhage in cerebellum
      NA07.83 Traumatic haemorrhage in brainstem without specification whether primary or secondary
      NA07.84 Traumatic haemorrhage in brainstem, primary
      NA07.85 Traumatic haemorrhage in brainstem, secondary
      NA07.86 Multiple traumatic haemorrhages
      NA07.8Y Other specified traumatic haemorrhage in brain tissue
      NA07.8Z Traumatic haemorrhage in brain tissue, unspecified
    NA07.Y Other specified intracranial injury
    NA07.Z Intracranial injury, unspecified
  NA08 Crushing injury of head
    NA08.0 Crushing injury of brain
    NA08.1 Crushing injury of face
    NA08.2 Crushing injury of skull
    NA08.3 Crushed scalp
    NA08.Y Other specified crushing injury of head
    NA08.Z Crushing injury of head, unspecified
  NA09 Traumatic amputation of part of head
    NA09.0 Avulsion of scalp
    NA09.1 Traumatic amputation of ear
      NA09.10 Traumatic amputation of ear, complete
      NA09.11 Traumatic amputation of ear, partial
      NA09.1Z Traumatic amputation of ear, unspecified
    NA09.2 Traumatic amputation of nose
      NA09.20 Traumatic amputation of nose, complete
      NA09.21 Traumatic amputation of nose, partial
      NA09.2Z Traumatic amputation of nose, unspecified
    NA09.3 Traumatic amputation of lip
    NA09.Y Other specified traumatic amputation of part of head
    NA09.Z Traumatic amputation of part of head, unspecified
  NA0A Certain specified injuries of head
    NA0A.0 Complex wounds to the head
      NA0A.00 Complex wounds to the head with retained external material
      NA0A.01 Complex wounds to the head with intracranial haemorrhage
      NA0A.02 Complex wounds to the head with through and through perforation
      NA0A.03 Complex wounds to the head with avulsive loss of part of skull and cranial contents
      NA0A.0Y Other specified complex wounds to the head
      NA0A.0Z Complex wounds to the head, unspecified
    NA0A.1 Injury of muscle, fascia or tendon of head
      NA0A.10 Strain or sprain of muscle, fascia or tendon of head
      NA0A.11 Laceration of muscle, fascia or tendon of head
      NA0A.1Y Other specified injury of muscle, fascia or tendon of head
      NA0A.1Z Injury of muscle, fascia or tendon of head, unspecified
    NA0A.2 Traumatic rupture of ear drum
    NA0A.3 Multiple injuries of head
    NA0A.Y Other specified injuries of head
  NA0B Injury of the auricle
  NA0C Injury of middle or inner ear
  NA0D Injury of teeth or supporting structures
    NA0D.0 Injury of hard dental tissues and pulp
      NA0D.00 Enamel infraction
      NA0D.01 Enamel fracture
      NA0D.02 Enamel-dentin fracture
      NA0D.03 Complicated crown fracture
      NA0D.04 Uncomplicated crown-root fracture
      NA0D.05 Complicated crown-root fracture
      NA0D.06 Root fracture
      NA0D.0Y Other specified injury of hard dental tissues and pulp
      NA0D.0Z Injury of hard dental tissues and pulp, unspecified
    NA0D.1 Injury of periodontal tissues
      NA0D.10 Concussion of periodontal tissue
      NA0D.11 Subluxation of tooth
      NA0D.12 Extrusive luxation of tooth
      NA0D.13 Lateral luxation of tooth
      NA0D.14 Intrusive luxation of tooth
      NA0D.15 Avulsion of tooth
      NA0D.1Y Other specified injury of periodontal tissues
      NA0D.1Z Injury of periodontal tissues, unspecified
    NA0D.Y Other specified injury of teeth or supporting structures
    NA0D.Z Injury of teeth or supporting structures, unspecified
  NA0Z Injuries to the head, unspecified
Injuries to the neck
  NA20 Superficial injury of neck
    NA20.0 Abrasion of throat
    NA20.1 Contusion of throat
    NA20.2 Other or unspecified superficial injuries of throat
    NA20.3 Multiple superficial injuries of neck
    NA20.Y Other specified superficial injury of neck
    NA20.Z Superficial injury of neck, unspecified
  NA21 Open wound of neck
    NA21.0 Laceration without foreign body of neck
    NA21.1 Laceration with foreign body of neck
    NA21.2 Puncture wound without foreign body of neck
    NA21.3 Puncture wound with foreign body of neck
    NA21.4 Open bite of neck
    NA21.5 Multiple open wounds of neck
    NA21.Y Other specified open wound of neck
    NA21.Z Open wound of neck, unspecified
  NA22 Fracture of neck
    NA22.0 Fracture of first cervical vertebra
      NA22.00 Fracture of first cervical vertebra, burst fracture
      NA22.01 Fracture of posterior arch of first cervical vertebra
      NA22.02 Fracture of lateral mass of first cervical vertebra
      NA22.03 Other fracture of first cervical vertebra
      NA22.0Z Fracture of first cervical vertebra, unspecified
    NA22.1 Fracture of second cervical vertebra
      NA22.10 Traumatic spondylolisthesis of second cervical vertebra, type III
      NA22.11 Other traumatic spondylolisthesis of second cervical vertebra
      NA22.12 Fracture of odontoid process
      NA22.13 Other fracture of second cervical vertebra
      NA22.1Z Fracture of second cervical vertebra, unspecified
    NA22.2 Fracture of other specified cervical vertebra
    NA22.3 Multiple fractures of cervical spine
    NA22.Z Fracture of neck, unspecified
  NA23 Dislocation or strain or sprain of joints or ligaments at neck level
    NA23.0 Traumatic rupture of cervical intervertebral disc
    NA23.1 Dislocation of cervical vertebra
      NA23.10 Cranio-cervical dissociation
      NA23.11 Atlanto-axial dislocation
      NA23.12 Dislocation of other specified cervical vertebra
      NA23.1Z Dislocation of cervical vertebra, unspecified
    NA23.2 Dislocation of other or unspecified parts of neck
    NA23.3 Multiple dislocations of neck
    NA23.4 Strain or sprain of cervical spine
      NA23.40 Acute whiplash associated disorder with complaint of neck pain, stiffness or tenderness only
      NA23.41 Acute whiplash associated disorder with complaint of neck pain with musculoskeletal signs
      NA23.42 Acute whiplash associated disorder with complaint of neck pain with neurological signs
      NA23.4Y Other specified strain or sprain of cervical spine
      NA23.4Z Strain or sprain of cervical spine, unspecified
    NA23.5 Strain or sprain of thyroid region
    NA23.Y Other specified dislocation or strain or sprain of joints or ligaments at neck level
    NA23.Z Dislocation or strain or sprain of joints or ligaments at neck level, unspecified
  Injury of nerves or spinal cord at neck level
    Injury of spinal cord at neck level
      NA30 Concussion or oedema of cervical spinal cord
      NA31 Certain specified injuries of cervical spinal cord
        NA31.0 Complete lesion of cervical spinal cord
        NA31.1 Central cord syndrome of cervical spinal cord
        NA31.2 Anterior cord syndrome of cervical spinal cord
        NA31.3 Posterior cord syndrome of cervical spinal cord
        NA31.4 Brown-Sequard syndrome of cervical spinal cord
        NA31.5 Other incomplete cord syndrome of cervical spinal cord
      NA3Z Injury of cervical spinal cord, unspecified
    Injury of nerves at neck level
      NA40 Injury of nerve root of cervical spine
      NA41 Injury of brachial plexus
        NA41.0 Injury of brachial plexus cord
        NA41.1 Injury of brachial plexus division
        NA41.2 Injury of brachial plexus trunk
        NA41.Y Other specified injury of brachial plexus
        NA41.Z Injury of brachial plexus, unspecified
      NA42 Injury of peripheral nerves of neck
        NA42.0 Injury of supraclavicular nerve
        NA42.1 Injury to anterior cutaneous nerve of neck
        NA42.Y Injury of other specified peripheral nerves of neck
        NA42.Z Injury of peripheral nerves of neck, unspecified
      NA43 Injury of cervical sympathetic nerves
      NA44 Injury of phrenic nerve
      NA4Y Injury of other specified nerves at neck level
      NA4Z Injury of nerves at neck level, unspecified
  NA60 Injury of blood vessels at neck level
    NA60.0 Injury of carotid artery
      NA60.00 Laceration of carotid artery, minor
      NA60.01 Laceration of carotid artery, major
      NA60.0Y Other specified injury of carotid artery
      NA60.0Z Injury of carotid artery, unspecified
    NA60.1 Injury of vertebral artery
      NA60.10 Laceration of vertebral artery, minor
      NA60.11 Laceration of vertebral artery, major
      NA60.1Y Other specified injury of vertebral artery
      NA60.1Z Injury of vertebral artery, unspecified
    NA60.2 Injury of external jugular vein
      NA60.20 Laceration of external jugular vein, minor
      NA60.21 Laceration of external jugular vein, major
      NA60.2Y Other specified injury of external jugular vein
      NA60.2Z Injury of external jugular vein, unspecified
    NA60.3 Injury of internal jugular vein
      NA60.30 Laceration of internal jugular vein, minor
      NA60.31 Laceration of internal jugular vein, major
      NA60.3Y Other specified injury of internal jugular vein
      NA60.3Z Injury of internal jugular vein, unspecified
    NA60.4 Injury of multiple blood vessels at neck level
    NA60.Y Injury of other specified blood vessels at neck level
    NA60.Z Injury of blood vessels at neck level, unspecified
  NA61 Injury of muscle, fascia or tendon at neck level
    NA61.0 Strain or sprain of muscle, fascia or tendon at neck level
    NA61.1 Laceration of muscle, fascia or tendon at neck level
    NA61.Y Other specified injury of muscle, fascia or tendon at neck level
    NA61.Z Injury of muscle, fascia or tendon at neck level, unspecified
  NA62 Crushing injury of neck
    NA62.0 Crushing injury of larynx or trachea
    NA62.Y Crushing injury of other specified site of neck
    NA62.Z Crushing injury of neck, unspecified
  NA63 Traumatic amputation at neck level
  NA64 Multiple injuries of neck
  NA6Y Other specified injuries to the neck
  NA6Z Injuries to the neck, unspecified
Injuries to the thorax
  NA80 Superficial injury of thorax
    NA80.0 Abrasion of breast
    NA80.1 Contusion of breast
    NA80.2 Other or unspecified superficial injuries of breast
    NA80.3 Other superficial injuries of front wall of thorax
    NA80.4 Other superficial injuries of back wall of thorax
    NA80.5 Abrasion of thorax
    NA80.6 Contusion of thorax
    NA80.7 Multiple superficial injuries of thorax
    NA80.Y Other specified superficial injury of thorax
    NA80.Z Superficial injury of thorax, unspecified
  NA81 Open wound of thorax
    NA81.0 Laceration without foreign body of thorax
    NA81.1 Laceration with foreign body of thorax
    NA81.2 Puncture wound without foreign body of thorax
    NA81.3 Puncture wound with foreign body of thorax
    NA81.4 Open bite of thorax
    NA81.5 Multiple open wounds of thoracic wall
    NA81.Y Other specified open wound of thorax
    NA81.Z Open wound of thorax, unspecified
  NA82 Fracture of rib, sternum or thoracic spine
    NA82.0 Fracture of thoracic vertebra
    NA82.1 Multiple fractures of thoracic spine
    NA82.2 Fracture of sternum
    NA82.3 Fracture of rib
      NA82.30 Fracture of rib, posterior or posterior and lateral
      NA82.3Y Other specified fracture of rib
      NA82.3Z Fracture of rib, unspecified
    NA82.4 Multiple fractures of ribs
    NA82.5 Flail chest
    NA82.Y Other specified fracture of rib, sternum or thoracic spine
    NA82.Z Fracture of rib, sternum or thoracic spine, unspecified
  NA83 Dislocation or strain or sprain of joints or ligaments of thorax
    NA83.0 Traumatic rupture of thoracic intervertebral disc
    NA83.1 Dislocation of thoracic vertebra
    NA83.2 Dislocation of other or unspecified parts of thorax
    NA83.3 Strain or sprain of ligaments of thoracic spine
    NA83.4 Strain or sprain of ribs or sternum
      NA83.40 Strain or sprain of sternum
      NA83.41 Strain or sprain of sterno-clavicular joint or ligament
      NA83.42 Strain or sprain of chondro-sternal joint
      NA83.43 Strain or sprain of rib
    NA83.Y Other specified dislocation or strain or sprain of joints or ligaments of thorax
    NA83.Z Dislocation or strain or sprain of joints or ligaments of thorax, unspecified
  Injury of nerves or spinal cord at thorax level
    Injury of spinal cord at thorax level
      NA90 Concussion or oedema of thoracic spinal cord
      NA91 Certain specified injuries of thoracic spinal cord
        NA91.0 Complete lesion of thoracic spinal cord
        NA91.1 Central cord syndrome of thoracic spinal cord
        NA91.2 Anterior cord syndrome of thoracic spinal cord
        NA91.3 Posterior cord syndrome of thoracic spinal cord
        NA91.4 Brown-Sequard syndrome of thoracic spinal cord
        NA91.5 Other incomplete cord syndrome of thoracic spinal cord
      NA9Z Injury of thoracic spinal cord, unspecified
    Injury of nerves at thorax level
      NB00 Injury of nerve root of thoracic spine
      NB01 Injury of peripheral nerves of thorax
      NB02 Injury of thoracic sympathetic nerves
      NB0Y Injury of other specified nerves at thorax level
    NB2Y Other specified injury of nerves or spinal cord at thorax level
    NB2Z Injury of nerves or spinal cord at thorax level, unspecified
  NB30 Injury of blood vessels of thorax
    NB30.0 Injury of thoracic aorta
      NB30.00 Minor laceration of thoracic aorta
      NB30.01 Major laceration of thoracic aorta
      NB30.0Y Other specified injury of thoracic aorta
      NB30.0Z Injury of thoracic aorta, unspecified
    NB30.1 Injury of innominate or subclavian artery
      NB30.10 Minor laceration of innominate or subclavian artery
      NB30.11 Major laceration of innominate or subclavian artery
      NB30.1Y Other specified injury of innominate or subclavian artery
      NB30.1Z Injury of innominate or subclavian artery, unspecified
    NB30.2 Injury of superior vena cava
      NB30.20 Minor laceration of superior vena cava
      NB30.21 Major laceration of superior vena cava
      NB30.2Y Other specified injury of superior vena cava
      NB30.2Z Injury of superior vena cava, unspecified
    NB30.3 Injury of innominate or subclavian vein
      NB30.30 Minor laceration of innominate or subclavian vein
      NB30.31 Major laceration of innominate or subclavian vein
      NB30.3Y Other specified injury of innominate or subclavian vein
      NB30.3Z Injury of innominate or subclavian vein, unspecified
    NB30.4 Injury of pulmonary blood vessels
      NB30.40 Minor laceration of pulmonary blood vessels
      NB30.41 Major laceration of pulmonary blood vessels
      NB30.4Y Other specified injury of pulmonary blood vessels
      NB30.4Z Injury of pulmonary blood vessels, unspecified
    NB30.5 Injury of intercostal blood vessels
      NB30.50 Laceration of intercostal blood vessels
      NB30.5Y Other specified injury of intercostal blood vessels
      NB30.5Z Injury of intercostal blood vessels, unspecified
    NB30.6 Injury of multiple blood vessels of thorax
    NB30.Y Injury of other specified blood vessels of thorax
    NB30.Z Injury of unspecified blood vessels of thorax
  NB31 Injury of heart
    NB31.0 Injury of heart with haemopericardium
      NB31.00 Contusion of heart with haemopericardium
      NB31.01 Minor laceration of heart with haemopericardium
      NB31.02 Moderate laceration of heart with haemopericardium
      NB31.03 Major laceration of heart with haemopericardium
      NB31.0Y Other specified injury of heart with haemopericardium
      NB31.0Z Injury of heart with haemopericardium, unspecified
    NB31.1 Injury of heart without haemopericardium
      NB31.10 Contusion of heart without haemopericardium
      NB31.11 Laceration of heart without haemopericardium
      NB31.1Y Other specified injury of heart without haemopericardium
      NB31.1Z Injury of heart without haemopericardium, unspecified
    NB31.2 Injury of heart, unspecified without open wound into thoracic cavity
    NB31.3 Injury of heart, unspecified with open wound into thoracic cavity
    NB31.4 Injury of heart valve
      NB31.40 Injury to mitral valve
      NB31.4Y Injury of other specified heart valve
      NB31.4Z Injury of heart valve, unspecified
    NB31.Y Other specified injury of heart
    NB31.Z Injury of heart, unspecified
  NB32 Injury of other or unspecified intrathoracic organs
    NB32.0 Traumatic pneumothorax
    NB32.1 Traumatic haemothorax
    NB32.2 Traumatic haemopneumothorax
    NB32.3 Certain injuries of lung
      NB32.30 Contusion of lung
      NB32.31 Laceration of lung
      NB32.32 Inhalation injury of lung
      NB32.33 Primary blast injury of lung
      NB32.3Y Other injury of lung
      NB32.3Z Injury of lung, unspecified
    NB32.4 Injury of bronchus
      NB32.40 Contusion of bronchus
      NB32.41 Minor laceration of bronchus
      NB32.42 Moderate laceration of bronchus
      NB32.43 Major laceration of bronchus
      NB32.4Y Other specified injury of bronchus
      NB32.4Z Injury of bronchus, unspecified
    NB32.5 Injury of thoracic trachea
      NB32.50 Contusion of thoracic trachea
      NB32.51 Minor laceration of thoracic trachea
      NB32.52 Moderate laceration of thoracic trachea
      NB32.53 Major laceration of thoracic trachea
      NB32.5Y Other specified injury of thoracic trachea
      NB32.5Z Injury of thoracic trachea, unspecified
    NB32.6 Injury of pleura
      NB32.60 Laceration of pleura
      NB32.6Y Other specified injury of pleura
      NB32.6Z Injury of pleura, unspecified
    NB32.7 Multiple injuries of intrathoracic organs
    NB32.9 Injury of oesophagus
    NB32.Y Injury of other specified intrathoracic organs
    NB32.Z Injury of unspecified intrathoracic organs
  NB33 Crushing injury of thorax or traumatic amputation of part of thorax
    NB33.0 Crushed chest
    NB33.1 Traumatic amputation of breast
      NB33.10 Traumatic amputation of part of breast
      NB33.11 Traumatic amputation of entire breast
      NB33.1Z Traumatic amputation of breast, unspecified
    NB33.2 Traumatic amputation of other or unspecified part of thorax
  NB34 Injury of muscle, fascia or tendon at thorax level
    NB34.0 Strain or sprain of muscle, fascia or tendon at thorax level
    NB34.1 Laceration of muscle, fascia or tendon at thorax level
    NB34.Y Other specified injury of muscle, fascia or tendon at thorax level
    NB34.Z Injury of muscle, fascia or tendon at thorax level, unspecified
  NB35 Multiple injuries of thorax
  NB3Y Other specified injuries to the thorax
  NB3Z Injuries to the thorax, unspecified
Injuries to the abdomen, lower back, lumbar spine or pelvis
  NB50 Superficial injury of abdomen, lower back or pelvis
    NB50.0 Abrasion of lower back or pelvis
    NB50.1 Contusion of lower back or pelvis
    NB50.2 Abrasion of abdominal wall
    NB50.3 Contusion of abdominal wall
    NB50.4 Abrasion of external genital organs
    NB50.5 Contusion of external genital organs
    NB50.6 Multiple superficial injuries of abdomen, lower back or pelvis
    NB50.Y Other specified superficial injury of abdomen, lower back or pelvis
    NB50.Z Superficial injury of abdomen, lower back or pelvis, unspecified
  NB51 Open wound of abdomen, lower back or pelvis
    NB51.0 Laceration without foreign body of abdomen, lower back or pelvis
    NB51.1 Laceration with foreign body of abdomen, lower back or pelvis
    NB51.2 Puncture wound without foreign body of abdomen, lower back or pelvis
    NB51.3 Puncture wound with foreign body of abdomen, lower back or pelvis
    NB51.4 Open bite of abdomen, lower back or pelvis
    NB51.5 Multiple open wounds of abdomen, lower back or pelvis
    NB51.Y Other specified open wound of abdomen, lower back or pelvis
    NB51.Z Open wound of abdomen, lower back or pelvis, unspecified
  NB52 Fracture of lumbar spine or pelvis
    NB52.0 Fracture of lumbar vertebra
    NB52.1 Fracture of pelvic bone without disruption of posterior arch of pelvic ring
      NB52.10 Fracture of sacrum without disruption of pelvic ring
      NB52.11 Fracture of coccyx
      NB52.12 Fracture of ilium without disruption of pelvic ring
      NB52.13 Fracture of acetabulum without disruption of pelvic ring
      NB52.14 Fracture of pubis without disruption of pelvic ring
      NB52.15 Fracture of ischium without disruption of pelvic ring
      NB52.1Y Fracture of other specified pelvic bone without disruption of posterior arch of pelvic ring
